MNXR187227: reaction in the MetaNetX namespace

Reaction: S-adenosyl-L-homocysteine (MNXM1102167) + H(+) (MNXM1) + Cytochrome-c-N-O-methyl-arginines (MNXM507435) = S-adenosyl-L-methionine (MNXM1363767) + Protein-L-Arginines (MNXM680854)
Mass and charge balanced.
Compounds:
- S-adenosyl-L-homocysteine (MNXM1102167; chebi:57856), C14H20N6O5S, charge 0, SMILES NC1=NC=NC2=C1N=CN2[C@@H]1O[C@H](CSCC[C@H]([NH3+])C(=O)[O-])[C@@H](O)[C@H]1O
- H(+) (MNXM1; mnx:PROTON), H, charge 1, SMILES [H+]
- Cytochrome-c-N-O-methyl-arginines (MNXM507435; seedM:cpd26776), C7H16N4O*2, charge 2, SMILES [*][NH2+][C@@H](CCCNC(=[NH2+])NC)C([*])=O
- S-adenosyl-L-methionine (MNXM1363767; chebi:59789), C15H23N6O5S, charge 1, SMILES C[S+](CC[C@H]([NH3+])C(=O)[O-])C[C@H]1O[C@@H](N2C=NC3=C2N=CN=C3N)[C@H](O)[C@@H]1O
- Protein-L-Arginines (MNXM680854; seedM:cpd27935), C6H14N4O*2, charge 2, SMILES [*][NH2+][C@@H](CCCNC(N)=[NH2+])C([*])=O

The same reaction in each source database:
- ModelSEED rxn47029: S-Adenosyl-L-methionine + Protein-L-Arginines = S-Adenosyl-homocysteine + H+ + Cytochrome-c-N-O-methyl-arginines
